MNXR164359: reaction in the MetaNetX namespace

Reaction: a 2,3-dihydroxybenzoyl-[aryl-carrier protein] (MNXM1089652) + O-[S-(L-threonyl)pantetheine-4'-phosphoryl]-L-serine residue (MNXM743452) = an aryl-carrier protein (MNXM1089678) + H(+) (MNXM1) + a 2,3-dihydroxybenzoyl-L-threonyl-[L-threonyl-carrier protein] (MNXM743868)
Mass and charge balanced.
EC numbers: 2.3.1

The same reaction in each source database:
- MetaCyc RXN-19487: a 2,3-dihydroxybenzoyl-[aryl-carrier protein] + an L-threonyl-[L-threonyl-carrier protein] => a 2,3-dihydroxybenzoyl-L-threonyl-[L-threonyl-carrier protein] + an aryl-carrier protein + H+
